Compound: Isosamidin
KEGG compound C09270

Properties:
- Formula: C21H22O7
- Exact mass: 386.1366
- Mol weight: 386.39

Classification:
- Phytochemical compounds > Phenylpropanoids > Coumarins > Coumarins

Cross-references:
- CAS: 53023-18-0
- PubChem: 11461
- KNApSAcK: C00002478
- NIKKAJI: J10.750F
